hsa-miR-4757-3p
Homo sapiens, miRTarBase

Content: experimentally tested microRNA to target interactions; genes are those of the organism named

Repressed targets with strong evidence (2):
- WNT5A (Wnt family member 5A): Luciferase reporter assay, Western blotting, qRT-PCR (site CAUUUGCAGACAGACCGUCAUAU); PMID 36814555
- WNT8B (Wnt family member 8B): Luciferase reporter assay, Western blotting, qRT-PCR (site GUCAGCACUCUAAAUACGUCAUG); PMID 36814555

Weak evidence from HITS-CLIP, PMID 23313552 (2):
CIAO1, SLX4IP

Weak evidence from HITS-CLIP, PMID 23824327 (1):
- HIF1AN (hypoxia inducible factor 1 subunit alpha inhibitor)

Weak evidence from PAR-CLIP, PMID 20371350 (2):
MTFR1L OSBPL3

Weak evidence from PAR-CLIP, PMID 22100165 (1):
AKT1

Weak evidence from PAR-CLIP, PMID 23592263 (1):
- LINC02872 (long independently transcribed non-coding RNA 2872)

Weak evidence from PAR-CLIP, PMID 24398324 (1):
CTC1
